Reaction: 3 Oxohexanoyl acyl carrier protein (MNXM1091926) + Acyl carrier Protein (MNXM1092519) + CO2 (MNXM13) = Butyryl acyl carrier protein (MNXM1092624) + Malonyl acyl carrier protein (MNXM1093341)
Not balanced or not checked.
Compounds:
- 3 Oxohexanoyl acyl carrier protein (MNXM1091926; biggM:3oxhacp)
- Acyl carrier Protein (MNXM1092519; biggM:acp)
- CO2 (MNXM13; chebi:16526), CO2, charge 0, SMILES O=C=O
- Butyryl acyl carrier protein (MNXM1092624; biggM:butacp)
- Malonyl acyl carrier protein (MNXM1093341; biggM:malacp)

The same reaction in each source database:
- BiGG: CO2 CO2 + 3 Oxohexanoyl acyl carrier protein + Acyl carrier Protein = H+ + Butyryl acyl carrier protein + Malonyl acyl carrier protein

Names: Butyryl acyl carrier proteinmalonyl acyl carrier proteinC acyltransferase decarboxylating

Source identifiers: BiGG MCMAT2
MetaNetX MNXR159559
